Organism: Homo sapiens
Source: UniProt keyword, keyword

Members (5):
1. ETFA, ETFB, ETFDH, GCDH, SUGCT

Category: Glutaricaciduria